isoleucine N-monooxygenase
KEGG ortholog K14984
Symbol: CYP79D3_4
EC: 1.14.14.39

Reactions catalysed:
L-Isoleucine + 2 Oxygen + 2 [Reduced NADPH---hemoprotein reductase] <=> (E)-2-Methylbutanal oxime + 2 [Oxidized NADPH---hemoprotein reductase] + CO2 + 3 H2O (R09403)
L-Isoleucine + Oxygen + [Reduced NADPH---hemoprotein reductase] <=> N-Hydroxy-L-isoleucine + [Oxidized NADPH---hemoprotein reductase] + H2O (R10027)
N-Hydroxy-L-isoleucine + Oxygen + [Reduced NADPH---hemoprotein reductase] <=> N,N-Dihydroxy-L-isoleucine + [Oxidized NADPH---hemoprotein reductase] + H2O (R10028)
N,N-Dihydroxy-L-isoleucine <=> (E)-2-Methylbutanal oxime + CO2 + H2O (R10029)
L-Valine + Oxygen + [Reduced NADPH---hemoprotein reductase] <=> N-Hydroxy-L-valine + [Oxidized NADPH---hemoprotein reductase] + H2O (R10031)
N-Hydroxy-L-valine + Oxygen + [Reduced NADPH---hemoprotein reductase] <=> N,N-Dihydroxy-L-valine + [Oxidized NADPH---hemoprotein reductase] + H2O (R10032)
N,N-Dihydroxy-L-valine <=> (E)-2-Methylpropanal oxime + CO2 + H2O (R10033)

Pathways:
Cyanoamino acid metabolism (map00460)
Glucosinolate biosynthesis (map00966)
Metabolic pathways (map01100)
Biosynthesis of secondary metabolites (map01110)
2-Oxocarboxylic acid metabolism (map01210)

Functional classification:
KEGG Orthology (KO) > Brite Hierarchies > Protein families: metabolism > Cytochrome P450
Enzymes > 1. Oxidoreductases > 1.14  Acting on paired donors, with incorporation or reduction of molecular oxygen > 1.14.14  With reduced flavin or flavoprotein as one donor, and incorporation of one atom of oxygen into the other donor > 1.14.14.39  isoleucine N-monooxygenase
Cytochrome P450 > Cytochrome P450, plant type > CYP79 family

References:
Forslund K et al. Biosynthesis of the nitrile glucosides rhodiocyanoside A and D and the cyanogenic glucosides lotaustralin and linamarin in Lotus japonicus. Plant Physiol 135:71-84 (2004) PMID:15122013 [CYP79D3 CYP79D4]
